Ankrd42: innate immunity interactions
Curated in InnateDB. Organism: Mus musculus.

- Irf8 interacts with Ankrd42 (physical association; Ankrd42 dna). chromatin immunoprecipitation array, macrophage, ascites, PMID 21731497